MNXR185205: reaction in the MetaNetX namespace

Reaction: Reduced flavin (MNXM728242) + O2 (MNXM735438) + a 12-oxojasmonyl-L-alpha-amino acid (MNXM742201) = Flavin (MNXM729101) + a 12-hydroxy-12-oxojasmonyl-L-alpha-amino acid (MNXM742202) + H2O (WATER)
Not balanced or not checked.
Compounds:
- Reduced flavin (MNXM728242; seedM:cpd21035), C12H11N4O2*, charge 0, SMILES [*]N1C2=CC(C)=C(C)C=C2NC2C(=O)NC(=O)N=C21
- O2 (MNXM735438; chebi:15379), O2, charge 0, SMILES O=O
- a 12-oxojasmonyl-L-alpha-amino acid (MNXM742201; chebi:138463), C14H17NO5*, charge -1, SMILES [*][C@H](NC(=O)CC1CCC(=O)C1C/C=C\CC=O)C(=O)[O-]
- Flavin (MNXM729101; seedM:cpd11630), C12H9N4O2*, charge 0, SMILES [*]N1C2=CC(C)=C(C)C=C2N=C2C(=O)NC(=O)N=C21
- a 12-hydroxy-12-oxojasmonyl-L-alpha-amino acid (MNXM742202; chebi:138464), C14H16NO6*, charge -2, SMILES [*][C@H](NC(=O)CC1CCC(=O)C1C/C=C\CC(=O)[O-])C(=O)[O-]
- H2O (WATER; mnx:WATER), H2O, charge 0, SMILES [H]O[H]

The same reaction in each source database:
- ModelSEED rxn43514: O2 + Reduced flavin + 12-oxojasmonoyl-L-amino-acids = H2O + 2 H+ + Flavin + 12-carboxyjasmonoyl-L-amino-acids
